# activated Tryptophan repressor (Trp operon repressor, trpR, UniProt A0A0D6K9J3)

Organism: not recorded
Cofactors: 2 L-Tryptophan
Copies in the complex: 2

## Reactions it takes part in
Tryptophan repressor + L-Tryptophan => activated Tryptophan repressor

## Regulation
activated Tryptophan repressor inhibits (-) operator

## Function
This protein is an aporepressor. When complexed with L-tryptophan it binds the operator region of the trp operon (5'-ACTAGT-'3') and prevents the initiation of transcription. The complex also regulates trp repressor biosynthesis by binding to its regulatory region (By similarity).